Type: protein
Organism: Homo sapiens

Targets:
- [this protein] down-regulates the activity of CDC42 as a GTPase-activating protein. PMID 32203420
- [this protein] down-regulates the activity of RAC1 as a GTPase-activating protein. PMID 32203420
- [this protein] down-regulates the activity of RHOA as a GTPase-activating protein. PMID 32203420

Regulator: ARAP2
Identifier: Q8WZ64
Protein name: Arf-GAP with Rho-GAP domain, ANK repeat and PH domain-containing protein 2